Yes1 (MGI:MGI:99147)
GO-CAM causal activity model. Organism: Mus musculus.

Annotated activities:
- Yes1 acts causally upstream of or within cellular response to transforming growth factor beta stimulus [PMID 21829547]
- Yes1 acts causally upstream of or within regulation of D-glucose transmembrane transport [PMID 11546805]
- Yes1 acts causally upstream of or within cellular response to platelet-derived growth factor stimulus [PMID 17623777]
- Yes1 acts causally upstream of or within cellular response to retinoic acid [PMID 21385842]
- Yes1 acts causally upstream of or within positive regulation of transcription by RNA polymerase II [PMID 21385842]
- Yes1 acts causally upstream of or within positive regulation of peptidyl-tyrosine phosphorylation [PMID 21385842]
- Yes1 has protein binding; input Yes1 [PMID 11546805]
- Yes1 has protein binding; input Yap1 [PMID 21385842]
- Yes1 has protein binding; input Ednra [PMID 11546805]
- Yes1 has protein binding; input Arrb1 [PMID 11546805]
Other statements:
- Yes1 (located in actin filament) [PMID 17623777]
- Yes1 (located in plasma membrane) [PMID 17623777]